Trk receptor signaling mediated by PI3K and PLC-gamma

Organism: Homo sapiens
Source: NCI-Nature Pathway Interaction Database pi3kplctrkpathway

Outcomes:
- neuron apoptosis: negative regulators: Akt1 {active, O-phospho-L-threonine at 308, O-phospho-L-serine at 473, O4'-phospho-L-tyrosine at 474}
- axonogenesis: positive regulators: Akt1 {active, O-phospho-L-threonine at 308, O-phospho-L-serine at 473, O4'-phospho-L-tyrosine at 474}
- regulation of long-term neuronal synaptic plasticity: positive regulators: PLCgamma1 (PLCG1) {active, O4'-phospho-L-tyrosine at 771, O4'-phospho-L-tyrosine at 783, O4'-phospho-L-tyrosine at 1253}

Steps (the source gives no order; links and order are inferred where one step's product is used by another):

Reaction 1
Reaction: PI-4-5-P2 -> PI-3-4-5-P3
Compartment: plasma membrane
Catalyst: SHC/Grb2/SOS1/GAB1/PI3K {active} [integral to membrane]
Where:
  SHC/Grb2/SOS1/GAB1/PI3K {active} = complex of P110-alpha (PIK3CA), PIK3R1, SHC (SHC1) {active, O4'-phospho-L-tyrosine at 349, O4'-phospho-L-tyrosine at 350, O4'-phospho-L-tyrosine at 427}, GAB1 {O4'-phospho-L-tyrosine at 259}, Grb2, SOS1
Next: step 4, step 3

Reaction 2
Reaction: PI-4-5-P2 -> PI-3-4-5-P3
Compartment: plasma membrane
Catalyst: RAS family/GTP/PI3K {active}
Where:
  RAS family/GTP/PI3K {active} = complex of P110-alpha (PIK3CA), PIK3R1, RAS family, GTP
  RAS family = any of H-RAS isoform 2 (HRAS), K-RAS isoform 2A (KRAS), H-RAS isoform 1 (HRAS), K-RAS isoform 2B (KRAS), N-RAS (NRAS)
Next: step 4, step 3

Reaction 3: Transport with reaction
Reaction: PDK1 (PDPK1) [cytoplasm] -> PDK1 (PDPK1) {active} [plasma membrane]
Catalyst: PI-3-4-5-P3 [plasma membrane]
References, PMID: 9637919
Next: step 4

Reaction 4: Transport with reaction
Reaction: Akt1 [cytoplasm] -> Akt1 {active, O-phospho-L-threonine at 308, O-phospho-L-serine at 473, O4'-phospho-L-tyrosine at 474} [plasma membrane]
Catalyst: PDK1 (PDPK1) {active} [plasma membrane] | PI-3-4-5-P3 [plasma membrane]
References, PMID: 9094314
Next: step 7, step 8, step 5, neuron apoptosis, axonogenesis

Reaction 5
Reaction: FOXO3a -> FOXO3a {inactive, O-phospho-L-threonine at 32, O-phospho-L-serine at 253, O-phospho-L-serine at 315}
Compartment: nucleus
Catalyst: Akt1 {active, O-phospho-L-threonine at 308, O-phospho-L-serine at 473, O4'-phospho-L-tyrosine at 474} [plasma membrane]
References, PMID: 10102273, 11953455
Next: step 6

Reaction 6: Complex assembly
Reaction: 14-3-3 family [nucleus] + FOXO3a {inactive, O-phospho-L-threonine at 32, O-phospho-L-serine at 253, O-phospho-L-serine at 315} [nucleus] -> FOXO3a/14-3-3 family {inactive} [cytoplasm]
Where:
  14-3-3 family = any of YWHAH, YWHAZ, YWHAQ, YWHAS (SFN), 14-3-3 E (YWHAE), YWHAG, YWHAB
  FOXO3a/14-3-3 family {inactive} = complex of FOXO3a {inactive, O-phospho-L-threonine at 32, O-phospho-L-serine at 253, O-phospho-L-serine at 315}, 14-3-3 family
References, PMID: 11864996, 10102273

Reaction 7
Reaction: GSK3beta -> GSK3beta {inactive, O-phospho-L-serine at 9}
Catalyst: Akt1 {active, O-phospho-L-threonine at 308, O-phospho-L-serine at 473, O4'-phospho-L-tyrosine at 474} [plasma membrane]
References, PMID: 10729337, 15207235

Reaction 8
Reaction: BAD -> BAD {inactive, O-phospho-L-serine at 134}
Catalyst: Akt1 {active, O-phospho-L-threonine at 308, O-phospho-L-serine at 473, O4'-phospho-L-tyrosine at 474} [plasma membrane]
References, PMID: 9346240

Reaction 9
Reaction: PI-4-5-P2 [plasma membrane] -> IP3 + DAG
Catalyst: PLCgamma1 (PLCG1) {active, O4'-phospho-L-tyrosine at 771, O4'-phospho-L-tyrosine at 783, O4'-phospho-L-tyrosine at 1253} [cytoplasm]
Next: step 10, step 12, step 14

Reaction 10: Transport with reaction
Reaction: PKC delta (PRKCD) [cytoplasm] -> PKC delta (PRKCD) {active} [plasma membrane]
Catalyst: DAG
References, PMID: 10330161
Next: step 11

Reaction 11
Inputs: PKC delta (PRKCD) {active}
Compartment: plasma membrane

Reaction 12
Reaction: TRPC3 -> TRPC3 {active}
Catalyst: DAG
Negative regulators: Ca2+
References, PMID: 10677043
Next: step 13

Reaction 13: Transport
Reaction: Ca2+ [extracellular region] -> Ca2+ [cytoplasm]
Catalyst: TRPC3 {active}
References, PMID: 10677043

Reaction 14: Transport
Reaction: Ca2+ -> Ca2+ [cytoplasm]
Catalyst: IP3

Reaction 15
Reaction: TRPV1 -> TRPV1 {active, O4'-phospho-L-tyrosine at 200}
Compartment: cytoplasm
Catalyst: Src {active} | RAS family/GTP/PI3K {active} [plasma membrane]
References, PMID: 16319926
Next: step 16

Reaction 16: Transport
Reaction: TRPV1 {active, O4'-phospho-L-tyrosine at 200} [cytoplasm] -> TRPV1 {active, O4'-phospho-L-tyrosine at 200} [integral to membrane]
References, PMID: 16319926

Reaction 17: Complex assembly
Reaction: PIKE/GTP + PI3K {form 2} [nucleus] -> PI3K/PIKE/GTP {active} [nucleus]
Catalyst: NGF (dimer)/TRKA {active} [integral to membrane]
Where:
  PIKE/GTP = complex of GTP, PIKE (AGAP2)
  PI3K {form 2} = complex of PIK3R1, P110-alpha (PIK3CA)
  PI3K/PIKE/GTP {active} = complex of PIK3R1, GTP, P110-alpha (PIK3CA), PIKE (AGAP2)
  NGF (dimer)/TRKA {active} = complex of 2 TRKA (NTRK1) {N4-glycosyl-L-asparagine, O4'-phospho-L-tyrosine at 490, O4'-phospho-L-tyrosine at 670, O4'-phospho-L-tyrosine at 674, O4'-phospho-L-tyrosine at 675, O4'-phospho-L-tyrosine at 785}, 2 NGF
References, PMID: 11136977
Next: step 18, step 19

Reaction 18: Gene expression
Product: Cyclin D1 (CCND1)
Positive regulators: PI3K/PIKE/GTP {active} [nucleus]
References, PMID: 11136977

Reaction 19: Complex assembly
Reaction: PI3K/PIKE/GTP {active} [nucleus] + 4.1N (EPB41L1) -> PI3K {inactive} [nucleus] + PIKE/GTP/4.1N {active}
Catalyst: NGF (dimer)/TRKA {active} [integral to membrane]
Where:
  PI3K {inactive} = complex of PIK3R1, P110-alpha (PIK3CA)
  PIKE/GTP/4.1N {active} = complex of GTP, PIKE (AGAP2), 4.1N (EPB41L1)
References, PMID: 11136977

Reaction 20
Reaction: CREB1 -> CREB1 {active, O-phospho-L-serine at 133}
Compartment: nucleus
Catalyst: PLCgamma1 (PLCG1) {active, O4'-phospho-L-tyrosine at 771, O4'-phospho-L-tyrosine at 783, O4'-phospho-L-tyrosine at 1253} [cytoplasm]
References, PMID: 12367511
Next: neuron apoptosis

Reaction 21
Reaction: CAMKIIA (CAMK2A) -> CAMKIIA (CAMK2A) {active, O-phospho-L-threonine at 286}
Catalyst: PLCgamma1 (PLCG1) {active, O4'-phospho-L-tyrosine at 771, O4'-phospho-L-tyrosine at 783, O4'-phospho-L-tyrosine at 1253} [cytoplasm]
References, PMID: 12367511

Reaction 22: Complex assembly
Reaction: NGF (dimer)/TRKA {active} [integral to membrane] + TRPV1 [cytoplasm] + PLCgamma1 (PLCG1) {active, O4'-phospho-L-tyrosine at 771, O4'-phospho-L-tyrosine at 783, O4'-phospho-L-tyrosine at 1253} [cytoplasm] -> NGF (dimer)/TRKA/PLCgamma1/TRPV1 {active} [integral to membrane]
Where:
  NGF (dimer)/TRKA/PLCgamma1/TRPV1 {active} = complex of 2 NGF, TRPV1, 2 TRKA (NTRK1) {N4-glycosyl-L-asparagine, O4'-phospho-L-tyrosine at 490, O4'-phospho-L-tyrosine at 670, O4'-phospho-L-tyrosine at 674, O4'-phospho-L-tyrosine at 675, O4'-phospho-L-tyrosine at 785}, PLCgamma1 (PLCG1) {active, O4'-phospho-L-tyrosine at 771, O4'-phospho-L-tyrosine at 783, O4'-phospho-L-tyrosine at 1253}
References, PMID: 11418861

Reaction 23
Reaction: CAMK IV (CAMK4) -> CAMK IV (CAMK4) {active, phosphorylated residue}
Catalyst: PLCgamma1 (PLCG1) {active, O4'-phospho-L-tyrosine at 771, O4'-phospho-L-tyrosine at 783, O4'-phospho-L-tyrosine at 1253} [cytoplasm]
References, PMID: 12367511

Reaction 24: Complex assembly
Reaction: 2 STAT5A -> STAT5A (dimer) {active, form 1} [nucleus]
Catalyst: Src {active} | PLCgamma1 (PLCG1) {active, O4'-phospho-L-tyrosine at 771, O4'-phospho-L-tyrosine at 783, O4'-phospho-L-tyrosine at 1253} [cytoplasm]
Where:
  STAT5A (dimer) {active, form 1} = complex of 2 STAT5A {O4'-phospho-L-tyrosine at 694}
References, PMID: 15702476

Reaction 25: Gene expression
Product: EGR1
Compartment: nucleus
Positive regulators: PLCgamma1 (PLCG1) {active, O4'-phospho-L-tyrosine at 771, O4'-phospho-L-tyrosine at 783, O4'-phospho-L-tyrosine at 1253} [cytoplasm]
References, PMID: 12367511

Members (36): AGAP2, AKT1, BAD, CAMK2A, CAMK4, CCND1, CREB1, EGR1, EPB41L1, FOXO3, GAB1, GRB2, GSK3B, HRAS, KRAS, NGF, NRAS, NTRK1, PDPK1, PIK3CA, PIK3R1, PLCG1, PRKCD, SFN, SHC1, SOS1, SRC, STAT5A, TRPC3, TRPV1, YWHAB, YWHAE, YWHAG, YWHAH, YWHAQ, YWHAZ